Kcnj3
Organism: Mus musculus
Protein name: G protein-activated inward rectifier potassium channel 1

Ligands in cell-cell communication lists:
- Sodium: listed by MEBOCOST; metabolite channel